Type: protein
Organism: Homo sapiens

Curated causal relations that act on it:
- CDK1 (Cyclin-dependent kinase 1) up-regulates the activity of [this protein] by phosphorylation at Thr177 (HCISTEFtPRKHGGE).
  Evidence (PMID 31709755; Homo sapiens): In addition, overexpression of [this protein] and CDK1 in T24 cells increased clonogenic activity in a clonogenic limiting dilution assay (Fig 5H), confirming the importance of CDK1‐[this protein] pathways for the stemness features of BC cells.High levels of co‐expression of p‐[this protein] and CDK1 were associated with distant metastasis in our cohort of BC patients (Table 1). [this protein] Thr177 phosphorylation by CDK1 is essential for proliferation and cell cycle progression of ESCs. [this protein] is phosphorylated at Thr177 by CDK1.

Regulated entity: TFCP2L1
Identifier: Q9NZI6
Protein name: Transcription factor CP2-like protein 1